EC 4.2.3.88: viridiflorene synthase (BRENDA)
Reaction: (2E,6E)-farnesyl diphosphate = viridiflorene + diphosphate
Class: Lyases > Carbon-oxygen lyases > Acting on phosphates
Synonyms: TPS31

Protein:
- Solanum habrochaites subsp. trichomes; Solanum habrochaites, Solanum habrochaites PI127826 [Bleeker 2011]
- cultivar Moneymaker; Solanum lycopersicum [Bleeker 2011]

Substrates and products:
- (E,E)-farnesyl diphosphate -> viridiflorene + diphosphate (product: viridiflorene is the major product); Solanum lycopersicum, Solanum habrochaites, Solanum habrochaites PI127826 [Bleeker 2011]

Expression:
- up-regulated (the enzyme expression is induced 3fold by jasmonic acid treatment); Solanum lycopersicum, Solanum habrochaites [Bleeker 2011]

Source tissue:
- not expressed in bald stems; Solanum lycopersicum, Solanum habrochaites [Bleeker 2011]
- flower; Solanum lycopersicum, Solanum habrochaites [Bleeker 2011]
- fruit; Solanum lycopersicum, Solanum habrochaites [Bleeker 2011]
- leaf (high expression); Solanum lycopersicum, Solanum habrochaites [Bleeker 2011]
- root; Solanum lycopersicum, Solanum habrochaites [Bleeker 2011]
- stem; Solanum lycopersicum, Solanum habrochaites [Bleeker 2011]
- trichome (stem trichome, highest expression); Solanum lycopersicum, Solanum habrochaites [Bleeker 2011]

Cloning:
- expressed in Escherichia coli; Solanum lycopersicum, Solanum habrochaites [Bleeker 2011]

Names used:
- TPS31; Solanum lycopersicum, Solanum habrochaites [Bleeker 2011]

References:
[Bleeker 2011] Bleeker, P.M.; Spyropoulou, E.A.; Diergaarde, P.J.; Volpin, H.; De Both, M.T.; Zerbe, P.; Bohlmann, J.; Falara, V.; Matsuba, Y.; Pichersky, E.; Haring, M.A.; Schuurink, R.C. RNA-seq discovery, functional characterization, and comparison of sesquiterpene synthases from Solanum lycopersicum and Solanum habrochaites trichomes (2011), Plant Mol. Biol., 77, 323-336.